Taf1a (MGI:MGI:109578)
GO-CAM causal activity model. Organism: Mus musculus.

Annotated activities:
- Taf1a acts causally upstream of or within transcription by RNA polymerase I [PMID 9050847]
- Taf1a has protein binding; input Polr1g [PMID 15226435]
- Taf1a has protein binding; input Taf1c [PMID 9050847]
- Taf1a has protein binding; input Tbp [PMID 9050847]
- Taf1a has protein binding; input Taf1b [PMID 9050847]
Other statements:
- Taf1a (part of RNA polymerase I transcription regulator complex) [PMID 9050847]